Reaction: epi-leukotriene A4 + H2O = (5S,6R)-dihydroxy-(7E,9E,11Z,14Z)-eicosatetraenoate
Mass and charge balanced.
Compounds:
- epi-leukotriene A4 (MNXM1371765; chebi:193571), C20H29O3, charge -1, SMILES CCCCC/C=C\C/C=C\C=C\C=C\[C@@H]1O[C@@H]1CCCC(=O)[O-]
- H2O (WATER; mnx:WATER), H2O, charge 0, SMILES [H]O[H]
- (5S,6R)-dihydroxy-(7E,9E,11Z,14Z)-eicosatetraenoate (MNXM38419; chebi:137542), C20H31O4, charge -1, SMILES CCCCC/C=C\C/C=C\C=C\C=C\[C@@H](O)[C@@H](O)CCCC(=O)[O-]

The same reaction in each source database:
- MetaCyc: leukotriene A4 + H2O => (5S,6R)-diHETE

Names: soluble epoxide hydrolase
EC numbers: 3.3.2.10 (soluble epoxide hydrolase)
Source identifiers: MetaCyc RXN-23006
MetaNetX MNXR199707
